TLK2 (Homo sapiens): relations recorded in Comparative Toxicogenomics Database
Gene-to-gene relations here were derived automatically, often by joining two papers through a shared chemical. They need not mean that one gene acts on the other.

TLK2 has its expression controlled by NOG [PMID 27188386]; PPARA [PMID 19710929].
TLK2 has its state changed by OGA.
TLK2 is affected by Aflatoxin B2 alpha [PMID 30157460]; FR900359 [PMID 37730182]; N(alpha)-methyl-L-tryptophan [PMID 31054353]; Resveratrol [PMID 25311616]; acrylamide [PMID 32763439]; antimycin A [PMID 33512557]; aristolochic acid A [PMID 33212167]; atrazine [PMID 22378314]; benzo[a]pyrene diol epoxide I [PMID 17944540, 19150397]; caffeine [PMID 35688186]; copper(II) sulfate [PMID 19549813]; coumarin [PMID 35688186]; coumestrol [PMID 19167446]; cyclosporin A [PMID 20106945]; dorsomorphin [PMID 27188386]; doxorubicin [PMID 29803840]; enzyme inhibitor [PMID 23301498]; fenpyroximate [PMID 33512557]; formaldehyde [PMID 20655997]; leflunomide [PMID 28988120]; phenylmercury acetate [PMID 26272509, 27188386]; picoxystrobin [PMID 33512557]; pirinixic acid [PMID 19710929]; pyrimidifen [PMID 33512557]; rotenone [PMID 33512557].
TLK2 is affected by tebufenpyrad [PMID 33512557]; trichostatin A [PMID 15901671, 24935251, 26272509, 27188386]; urethane [PMID 28818685]; valproic acid [PMID 15901671, 23179753, 24383497, 25064622, 25979313, 26272509 and 3 more]; vorinostat [PMID 27188386].